Text mining of the figure suggests these Homo sapiens genes: MSTN, PLCD4, MTOR
Text mining of the figure suggests these Mus musculus genes: Mstn, Plcd4, Dgki, Dgkz, Mtor

Caption: A theoretical model of the negative regulation of the PA signal pathway by myostatin in skeletal muscle. Plcd4 can catalyze hydrolyzes phosphatidylinositol 4,5-bisphosphate (PIP2) to inositol 1,4,5-trisphosphate (IP3) and DAG [,,]. Diacylglycerol (DAG) can then be phosphorylated by Dgkz to produce phosphatidic acid (PA). Subsequently, PA binds to the FKBP12-rapamycine binding (FRB) domain of mTOR to induce muscle fiber hypertrophy [,].
Paper: RNA Sequencing Identifies Upregulated Kyphoscoliosis Peptidase and Phosphatidic Acid Signaling Pathways in Muscle Hypertrophy Generated by Transgenic Expression of Myostatin Propeptide. Yuanxin Miao, et al. Int J Mol Sci. 2015 Apr;16(4):7976-7994. PMC4425062, F6
Pathway figure: Theoretical model of the negative regulation of the PA signal pathway by myostatin in skeletal muscle
